# PCNX1
Organism: Homo sapiens
Identifier: Q96RV3
Protein name: Pecanex-like protein 1

Regulation collected from pathway and interaction resources:
- FOXP3 (Forkhead box protein P3) regulates transcription of PCNX1 [HTRIdb; PMID 20554955]
- TP73 (Tumor protein p73) regulates transcription of PCNX1 [HTRIdb; PMID 21245298]

Intercellular roles and location: cell surface, intracellular, transmembrane